Reaction: D-aspartate + O2 + H2O = oxaloacetate + NH4(+) + H2O2
Mass and charge balanced.

The same reaction in each source database:
- KEGG: D-Aspartate + H2O + Oxygen <=> Oxaloacetate + Ammonia + Hydrogen peroxide
- MetaCyc: dioxygen + H2O + D-aspartate => ammonium + hydrogen peroxide + oxaloacetate
- Rhea: D-aspartate + O2 + H2O = oxaloacetate + H2O2 + NH4(+)
- SABIO-RK: H2O + O2 + D-Aspartate = NH3 + H2O2 + Oxaloacetate
- ModelSEED: H2O + O2 + D-Aspartate = NH3 + H2O2 + Oxaloacetate
- ModelSEED: H2O + O2 + D-Aspartate = H2O2 + Oxaloacetate + NH4+
- VMH: O2 + Water + D-aspartate => Hydrogen peroxide + Ammonium + Oxaloacetate

Names: D-aspartate:oxygen oxidoreductase (deaminating); D-Aspartate:oxygen oxidoreductase (deaminating); D-aspartate oxidase; D-aspartic oxidase; R00359; aspartic oxidase; D-ASPARTATE-OXIDASE-RXN.x; D-glutamate(D-aspartate) oxidase; D-amino-acid oxidase
EC numbers: 1.4.3.1 (D-aspartate oxidase); 1.4.3.15 (D-glutamate(D-aspartate) oxidase); 1.4.3.3 (D-amino-acid oxidase)
Source identifiers: KEGG R00359, MetaCyc D-ASPARTATE-OXIDASE-RXN, Rhea 12512, SABIO-RK 828, ModelSEED rxn00263, ModelSEED rxn19368, ModelSEED rxn47884, VMH DASPO1p
MetaNetX MNXR198918
